Pre-tRNA-5-prime-half-molecules (cpd27912) in ModelSEED biochemistry

formula C5H6O9P2R2, charge -2; SMILES *OP(=O)([O-])OC[C@H]1O[C@@H](*)[C@@H]2OP(=O)([O-])O[C@@H]21

Synonyms: a 5'-half-tRNA molecule with a 2',3'-cyclic phosphate end

MetaCyc Pre-tRNA-5-prime-half-molecules

Formed in:
- CPD0-2350 <=> Pre-tRNA-3-prime-half-molecules + Pre-tRNA-5-prime-half-molecules + tRNA-Introns (rxn17847, EC 3.1.27.9, 4.6.1.16)
Consumed in:
- ATP + Pre-tRNA-3-prime-half-molecules + Pre-tRNA-5-prime-half-molecules <=> PPi + AMP + 2-phospho-ligated-tRNA (rxn22366, EC 6.5.1.-)
- H2O + Pre-tRNA-5-prime-half-molecules <=> H+ + Pre-tRNA-5-prime-half-molecules-2P (rxn40625)
- H2O + 2 ATP + Pre-tRNA-3-prime-half-molecules + Pre-tRNA-5-prime-half-molecules <=> ADP + PPi + AMP + 2 H+ + 2-phospho-ligated-tRNA (rxn41314, EC 6.5.1.M3)
- Pre-tRNA-3-prime-half-molecules + Pre-tRNA-5-prime-half-molecules <=> ligated-tRNAs-with-2prime-5prime-linkage (rxn43565, EC 6.5.1.-)
- H2O + GTP + Pre-tRNA-3-prime-half-molecules + Pre-tRNA-5-prime-half-molecules <=> PPi + H+ + GMP + CPD0-2350 (rxn45940)